Organism: Homo sapiens

Regulation collected from pathway and interaction resources:
- IL6R (Interleukin-6 receptor subunit alpha) acts on [this gene product] [Cellinker; PMID 32589946]

Intercellular roles and location: adhesion, cell adhesion, cell surface, plasma membrane, plasma membrane transmembrane, transmembrane, transmembrane predicted

Target: LRTM2
Identifier: Q8N967
Protein name: Leucine-rich repeat and transmembrane domain-containing protein 2